# L-tyrosine,[reduced NADPH-hemoprotein reductase]:oxygen oxidoreductase (N-hydroxylating)
KEGG reaction R00730

Equation:
L-Tyrosine + Oxygen + [Reduced NADPH---hemoprotein reductase] <=> N-Hydroxy-L-tyrosine + [Oxidized NADPH---hemoprotein reductase] + H2O

Compounds:
* H2O (C00001, H2O)
* Oxygen (C00007, O2)
* L-Tyrosine (C00082, C9H11NO3)
* N-Hydroxy-L-tyrosine (C03004, C9H11NO4)
* [Reduced NADPH---hemoprotein reductase] (C03024)
* [Oxidized NADPH---hemoprotein reductase] (C03161)

Substrate-product pairs:
* L-Tyrosine / N-Hydroxy-L-tyrosine (RC00365)

Pathways:
* Cyanoamino acid metabolism (map00460)
* Metabolic pathways (map01100)
* Biosynthesis of secondary metabolites (map01110)

Modules:
* Cyanogenic glycoside biosynthesis, tyrosine => dhurrin (M00369)

Enzymes:
* tyrosine N-monooxygenase (EC 1.14.14.36)

Orthologs:
* tyrosine N-monooxygenase (CYP79A1, K13027)

Comment:
* the first step of three-step reaction (see R10671, R00730+R04460+R07190)

Cross-references:
* RHEA: 22467
